SOS1 mutation
KEGG variant 6654v1, Homo sapiens
Type: Gain of function
Gene: SOS1  son of sevenless homolog 1 isoform 1

[Variations]
mutations; OmimVar: 182530

[Networks]
MAPK signaling (nt06526)

[Diseases]
Hereditary gingival fibromatosis (H01250)
Noonan syndrome (H01738)

[References]
Tartaglia M et al. The molecular genetics of RASopathies: An update on novel disease genes and new disorders. Am J Med Genet C Semin Med Genet 190:425-439 (2022) doi:10.1002/ajmg.c.32012
Riller Q and Rieux-Laucat F. RASopathies: From germline mutations to somatic and multigenic diseases. Biomed J 44:422-432 (2021) doi:10.1016/j.bj.2021.06.004
